PI3K–AKT pathway perturbation in response to treatment of interleukin (IL)-6 stimulated osteoblasts with resolvin E1 (RvE1)
Resolvin E1 Promotes Bone Preservation Under Inflammatory Conditions. Karim El Kholy, et al. Front Immunol. 2018;9:1300. PMC6005849, Figure 7

PI3K–AKT pathway perturbation in response to treatment of interleukin (IL)-6 stimulated osteoblasts with resolvin E1 (RvE1). The perturbation demonstrates that RvE1 influences PI3K–AKT by regulating multiple upstream and downstream targets and thereby affecting multiple cell functions including differentiation, protein synthesis, and apoptosis. These interactions also influence the NFκB, MAPK, and p53 signaling pathways.

Automatic matches of the figure's words to Homo sapiens gene names (unchecked): EIF4E, MTOR, TSC2, RHEB, EIF4B, RAF1, ELL, RAC1, BCR, CD19, RBL2, PTEN, MEI1, MDM2, EBP, PIR, BAD
